Mbtd1 (MGI:MGI:2143977)
Organism: Mus musculus
Type: Gene Ontology causal activity model

Annotated activities:
- Mbtd1 acts causally upstream of or within embryonic skeletal system development [PMID 21252303]